Organism: Homo sapiens

Regulation collected from pathway and interaction resources:
Binding partners, no direction known: PIGA [BioGRID, HINT, HPRD, IntAct, SPIKE; PMID 8900170, 10944123, 33961781, 9463366, 16189514]; PIGQ [HINT, HPRD, IntAct, SPIKE; PMID 33961781, 9463366, 16189514]

Intercellular roles and location: intracellular, transmembrane

Target: PIGH
Identifier: Q14442
Protein name: Phosphatidylinositol N-acetylglucosaminyltransferase subunit H